JPH2 (Homo sapiens): relations recorded in PhosphoSitePlus

JPH2 has its phosphorylation controlled by PRKCA [PMID 22389502, 22964224].